potassium voltage-gated channel KQT-like subfamily member 5
KEGG ortholog K04930
Symbol: KCNQ5, KV7.5

## Pathways
Cholinergic synapse (map04725)

## Diseases
Autosomal dominant intellectual developmental disorder (H00773)

## Functional classification
KEGG Orthology (KO) > Brite Hierarchies > Protein families: signaling and cellular processes > Ion channels
Ion channels > Voltage-gated cation channels > Potassium channel, voltage-gated (Kv)

## Genes in model organisms
Homo sapiens (human): KCNQ5
Mus musculus (house mouse): Kcnq5
Drosophila melanogaster (fruit fly): KCNQ
Caenorhabditis elegans (nematode): kqt-1
Rattus norvegicus (rat): Kcnq5
Danio rerio (zebrafish): kcnq5a, kcnq5b

## Cross-references
GO: 0005251
TC: 1.A.1.15.5

## References
Schroeder BC et al. KCNQ5, a novel potassium channel broadly expressed in brain, mediates M-type currents. J Biol Chem 275:24089-95 (2000) doi:10.1074/jbc.M003245200
